DTTP biosynthesis in Lactobacillus gasseri (strain ATCC 33323 / DSM 20243 / BCRC 14619 / CIP 102991 / JCM 1131 / KCTC 3163 / NCIMB 11718 / NCTC 13722 / AM63)

Class: Pyrimidine metabolism

Member: Thymidylate synthase, gene thyA (LGAS_0830), UniProt Q044A1, EC 2.1.1.45
  dUMP + (6R)-5,10-methylene-5,6,7,8-tetrahydrofolate = 7,8-dihydrofolate + dTMP [RHEA:12104]
  Location: Cytoplasm
  Function: Catalyzes the reductive methylation of 2'-deoxyuridine-5'-monophosphate (dUMP) to 2'-deoxythymidine-5'-monophosphate (dTMP) while utilizing 5,10-methylenetetrahydrofolate (mTHF) as the methyl donor and reductant in the reaction, yielding dihydrofolate (DHF) as a by-product. This enzymatic reaction provides an intracellular de novo source of dTMP, an essential precursor for DNA biosynthesis.
  Evidence for the pathway: by sequence model
